D-alanine biosynthesis in Laribacter hongkongensis (strain HLHK9)

Class: Amino-acid biosynthesis

Sub-pathway: D-alanine from L-alanine
Step 1 of 1: Alanine racemase, gene alr (LHK_00350), UniProt C1DBE8, EC 5.1.1.1
  L-alanine = D-alanine [RHEA:20249]
  Cofactors: pyridoxal 5'-phosphate
  Function: Catalyzes the interconversion of L-alanine and D-alanine. May also act on other amino acids.
  Evidence for the pathway: by sequence model
